3 reactions in ModelSEED biochemistry, ordered through shared intermediates.

1. unnamed reaction (rxn41776): ATP + (2S,3R)-2,3,4-trihydroxybutanoate <=> ADP + H+ + (2S,3R)-2,3-dihydroxy-4-(phosphonooxy)butanoate. EC 2.7.1.219; dG'0 -3.6 +/- 1.5 kcal/mol (dGPredictor)
2. unnamed reaction (rxn41472): NAD + (2S,3R)-2,3-dihydroxy-4-(phosphonooxy)butanoate <=> NADH + H+ + (2S)-2-hydroxy-3-oxo-4-(phosphonatooxy)butanoate. dG'0 6.4 +/- 0.3 kcal/mol (eQuilibrator)
3. unnamed reaction (rxn43321): H+ + (2S)-2-hydroxy-3-oxo-4-(phosphonatooxy)butanoate => CO2 + Glycerone-phosphate. dG'0 -3.1 +/- 0.9 kcal/mol (Group contribution)

These steps belong to the MetaCyc pathway D-threonate degradation.
Classes: Carboxylate Degradation; Degradation/Utilization/Assimilation